Pathway figure: A RhoB-dependent endosomal trafficking pathway that couples RTK stimulation to Cdc42/Rac activation, localized actin dynamics, and cell migration
Paper: RHOB LINKS PDGF SIGNALING TO CELL MIGRATION BY COORDINATING ACTIVATION AND LOCALIZATION OF CDC42 AND RAC. Minzhou Huang, et al. J Cell Biochem. ;112(6):1572-1584. PMC3079809, Fig. 7
Text mining of the figure suggests these Mus musculus genes: Rhob, Vav2, Cdc42

Caption: Model of a RhoB-dependent endosomal trafficking pathway that couples RTK stimulation to Cdc42/Rac activation, localized actin dynamics, and cell migration. RhoB localizes to endosomal compartments and mediates endosomal trafficking of Cdc42 and Rac in response to PDGFR stimulation. Through the recruitment of Vav2, RhoB controls activation of Cdc42 and Rac in early endosomes and delivers active-Cdc42/Rac to the plasma membrane resulting in actin remodeling events that are essential for cell migration.
